Pathway figure: Caspase cascade
Paper: A visual analytics approach for models of heterogeneous cell populations. Jan Hasenauer, et al. EURASIP J Bioinform Syst Biol. 2012;2012(1):4-4. PMC3403928, F4
Automatic matches of the figure's words to Homo sapiens gene names (unchecked): C8A, TNF, C3

Caption: Caspase cascade. Illustration of proapoptotic signaling pathway []. Normal arrows refer to conversion reactions, dashed arrows indicate enzymatic activity, and thick arrows illustrate inputs and outputs of the system.
